Pathway figure: Incorporation of Suppression of Tumorigenicity 2 into Random Survival Forests for Enhancing Prediction of Short-Term Prognosis in Community-ACQUIRED Pneumonia
Paper: Incorporation of Suppression of Tumorigenicity 2 into Random Survival Forests for Enhancing Prediction of Short-Term Prognosis in Community-ACQUIRED Pneumonia. Teng Zhang, et al. J Clin Med. 2022 Oct;11(20):6015. PMC9605170, F4
Candidate Homo sapiens genes, from OCR of the figure and alias matching: IL33, MYD88, IRAK1, TRAF4

Caption: The mechanism of sST2-IL-33 signaling pathway. NF-κB: Nuclear Factor-κ-Gene Binding; MyD88: myeloid differentiation factor 88; IRAK-1: interleukin-1 receptor associated kinase 1; IRAK-4: interleukin-4 receptor associated kinase 1; TRAF6: TNF receptor associated factor 6; NEUT: neutrophils; IL-33: Interleukin-33; sST2: Soluble Form of Suppression of Tumorigenicity-2; sST2L: Full-length Transmembrane Form Suppression of Tumorigenicity-2.
